SynGO synapse annotation of Snx14
GO-CAM causal activity model. Organism: Mus musculus.
Rationale: Fig3A-B: The effectiveness of lentiviral Snx14 shRNA knockdown was verified by immunocytochemistry analysis followed by puromycin treatment (inhibitor of protein translation). As expected, neurons transfected with lentiviral Snx14 shRNA showed reduced signal when stained with anti-Snx14. There was no difference in anti-snx14 expression pattern in neurons transfected with vehicle or scrambled snx14 shRNA. Fig3D: Snx14 knockdown reduces intrinsic excitability (~60%) of pyramidal neurons. Fig4A-B: mEPSC and mIPSC recordings following Snx14 knockdown showed a reduction in mEPSC and mIPSC frequency, but not amplitude. The paper does not further investigate the mechanism by which Snx14 KD affects mEPSC and mIPSC data. Hence, the general term "postsynaptic modulation of chemical synaptic transmission" was chosen.. Experimental description: C57BL/6 mouse (E15.5) cortices

Annotated activities:
1. activity of Snx14 [PMID 24859318]
   part of: postsynaptic modulation of chemical synaptic transmission (occurs in cerebral cortex) [PMID 24859318]

Gene products: Snx14